Reaction: Oxidized tryparedoxin + dUDP + H2O = Reduced tryparedoxin + UDP
Not balanced or not checked.
Compounds:
- Oxidized tryparedoxin (MNXM1094321; biggM:trpdox)
- dUDP (MNXM572; chebi:60471), C9H11N2O11P2, charge -3, SMILES O=C1C=CN([C@H]2C[C@H](O)[C@@H](COP(=O)([O-])OP(=O)([O-])[O-])O2)C(=O)N1
- H2O (WATER; mnx:WATER), H2O, charge 0, SMILES [H]O[H]
- Reduced tryparedoxin (MNXM1094322; biggM:trpdrd)
- UDP (MNXM1102128; chebi:58223), C9H11N2O12P2, charge -3, SMILES O=C1C=CN([C@@H]2O[C@H](COP(=O)([O-])OP(=O)([O-])[O-])[C@@H](O)[C@H]2O)C(=O)N1

The same reaction in each source database:
- BiGG: DUDP C9H11N2O11P2 + H2O H2O + Oxidized tryparedoxin X = UDP C9H11N2O12P2 + Reduced tryparedoxin XH2

Names: Ribonucleoside-diphosphate reductase (UDP), nuclear (tryparedoxin)

Source identifiers: BiGG RNDR4_n
MetaNetX MNXR162600
